MIR515-2 (Homo sapiens): relations recorded in Comparative Toxicogenomics Database

MIR515-2 is affected by benzo[a]pyrene [PMID 27901495].